Type: synthetic organic

Targets:
κ receptor [Oprk1] (agonist, full agonist; pKi 8.8; rat; PMID 8240267)
κ receptor [Oprk1] (agonist, full agonist; pIC50 8.2; mouse; PMID 8393575)

Ligand: ICI 204448